Curated chemical-gene interactions, Comparative Toxicogenomics Database
Organism: Sus scrofa

Effects on cell and tissue processes:
- [Bungarotoxins affects metabolic process] which results in decreased abundance of the compound, in Serum (PMID 34343594)

Compound: 1-oleoyl lysophosphatidylcholine (MeSH C082823)
